MNXR99096: Tetradecenoate (n-C14:1) exchange

Reaction: (9E)-tetradecenoic acid (MNXM1364443) [side 1] = (9E)-tetradecenoic acid (MNXM1364443) [side 2]
Mass and charge balanced. Transport between compartments.
Compounds:
- (9E)-tetradecenoic acid (MNXM1364443; chebi:131381), C14H26O2, charge 0, SMILES CCCC/C=C/CCCCCCCC(=O)O

The same reaction in each source database:
- BiGG EX_ttdcea_e (Tetradecenoate (n-C14:1) exchange): Tetradecenoate (n-C14:1) [model boundary] = Tetradecenoate (n-C14:1) [extracellular]
- BiGG FA141tp (Fatty acid peroxisomal transport): Tetradecenoate (n-C14:1) [peroxisome] = Tetradecenoate (n-C14:1) [cytosol]
- BiGG TTDCEAt (Transport of Tetradecenoate (N-C14:1), Diffusion): Tetradecenoate (n-C14:1) [extracellular] = Tetradecenoate (n-C14:1) [cytosol]
- BiGG TTDCEAtexi (Tetradecenoate transport via facilitated irreversible diffusion (extracellular to periplasm)): Tetradecenoate (n-C14:1) [periplasm] = Tetradecenoate (n-C14:1) [extracellular]
- VMH HMR_9750: tetradecenoate (n-C14:1) [lysosome] => tetradecenoate (n-C14:1) [cytosol]
- VMH TTDCEAt: tetradecenoate (n-C14:1) [cytosol] => tetradecenoate (n-C14:1) [extracellular]
